Apoptotic cell recognition receptors and scavenger receptors
Apoptotic cell recognition receptors and scavenger receptors. Kristen K. Penberthy, et al. Immunol Rev. ;269(1):44-59. PMC4685734, F6

A. BAI1 engulfment pathway promotes ABCA1 transcription for cholesterol efflux at the cell membrane. B. Integrin mediated engulfment similarly relies on Dock180 and ELMO to elicit Rac1 activation. It is unclear whether this pathway also elicits ABCA1 transcription. C. Stabilin-2 can cooperate with integrins to promote RBC engulfment. Alternatively, stabilin-2 and its homolog MEGF10 can utilize the adapter GULP to elicit Rac1 activation. ABCA1 is important for MEGF10 mediated engulfment but it is unknown how ABCA1 promotes GULP activity and binding to MEGF10.

Automatic matches of the figure's words to Homo sapiens gene names (unchecked): MEGF10, ABCA1, RAC1
Automatic matches of the figure's words to Mus musculus gene names (unchecked): Megf10, Abca1, Rac1
